TSPY2: innate immunity interactions
Curated in InnateDB. Organism: Homo sapiens.

APP interacts with TSPY2 (physical association). protein array, PMID 21832049